Enzyme: acyl-lipid (9-3)-desaturase
EC 1.14.19.47
Class: Oxidoreductases > Acting on paired donors, with incorporation or reduction of molecular oxygen > With oxidation of a pair of donors resulting in the reduction of O2 to two molecules of water
Systematic name: Delta9 acyl-[glycerolipid],ferrocytochrome b5:oxygen oxidoreductase (6,7-cis-dehydrogenating)
Also called: DES6 (gene name); acyl-lipid 6-desaturase; acyl-lipid Delta6-desaturase; Delta6-desaturase (ambiguous)

## Reaction
* (1) an alpha-linolenoyl-[glycerolipid] + 2 ferrocytochrome b5 + O2 + 2 H+ = a stearidonoyl-[glycerolipid] + 2 ferricytochrome b5 + 2 H2O
* (2) a linoleoyl-[glycerolipid] + 2 ferrocytochrome b5 + O2 + 2 H+ = a gamma-linolenoyl-[glycerolipid] + 2 ferricytochrome b5 + 2 H2O

## Reactions in KEGG
* alpha-Linolenoyl-[glycerolipid] + 2 Ferrocytochrome b5 + Oxygen + 2 H+ <=> Stearidonoyl-[glycerolipid] + 2 Ferricytochrome b5 + 2 H2O (R13058)
* Linoleoyl-[glycerolipid] + 2 Ferrocytochrome b5 + Oxygen + 2 H+ <=> gamma-Linolenoyl-[glycerolipid] + 2 Ferricytochrome b5 + 2 H2O (R13059)

## Substrates
* alpha-linolenoyl-[glycerolipid]; ferrocytochrome b5; O2; H+; linoleoyl-[glycerolipid]

## Products
* stearidonoyl-[glycerolipid]; ferricytochrome b5; H2O; gamma-linolenoyl-[glycerolipid]

## Comment
* The enzyme, characterized from the moss Physcomitrella patens and the plant Borago officinalis (borage), introduces a cis double bond at carbon 6 of several acyl-lipids that contain an existing Delta9 cis double bond. The enzyme contains a cytochrome b5 domain that acts as the electron donor for the active site of the desaturase.

## Orthologs
* acyl-lipid Delta6-acetylenase / acyl-lipid (9-3)-desaturase (ACET6, DES6, K21737)

## History
* EC 1.14.19.47 created 2015

## References
* Sayanova O et al. Expression of a borage desaturase cDNA containing an N-terminal cytochrome b5 domain results in the accumulation of high levels of delta6-desaturated fatty acids in transgenic tobacco. Proc Natl Acad Sci U S A 94:4211-6 (1997) PMID:9108131
* Girke T et al. Identification of a novel delta 6-acyl-group desaturase by targeted gene disruption in Physcomitrella patens. Plant J 15:39-48 (1998) PMID:9744093
